Pathway figure: Schematic representation of the de novo synthesis of sphingolipids
Paper: THE TWISTS AND TURNS OF SPHINGOLIPID PATHWAY IN GLUCOSE REGULATION. Gergana M Deevska, et al. Biochimie. ;93(1):32-38. PMC3006650, F1
